MNXR201831: tryptophanyl aminopeptidase

Reaction: an N-terminal L-alpha-aminoacyl-[peptide] + L-tryptophan = an N-terminal L-tryptophanyl-L-alpha-aminoacyl-[peptide] + H2O
Not balanced or not checked.
EC numbers: 3.4.11.17 (tryptophanyl aminopeptidase)

The same reaction in each source database:
- Rhea 72999: an N-terminal L-tryptophanyl-L-alpha-aminoacyl-[peptide] + H2O = an N-terminal L-alpha-aminoacyl-[peptide] + L-tryptophan
